# tetra-mu3-sulfido-tetrairon
Type: chemical
Organism: Homo sapiens
Identifier: CHEBI:49883

Targets:
1. tetra-mu3-sulfido-tetrairon (chemical) is a component of BRCA1-B complex (complex). PMID 25400280
2. tetra-mu3-sulfido-tetrairon (chemical) is a component of Succinate dehydrogenase-Mitochondrial respiratory chain complex II (complex). PMID 16143825